Diagram of PPAR signaling pathway
Polygonatum sibiricum Polysaccharides Alleviate LPS-Induced Liver Injury in Chicks by Suppressing Inflammation and Oxidative Stress Through the PPAR Signaling Pathway. Yang Li, et al. Antioxidants (Basel). 2025 Apr;14(4). PMC12024365, F8

Diagram of PPAR signaling pathway. Red boxes indicate differential genes with increased expression in the PSP500_LPS group compared to the LPS group, and green boxes indicate differential genes with decreased expression in the PSP500_LPS group compared to the LPS group

Possible Homo sapiens genes, matched automatically to the figure's text: FABP3, FABP4, NIN, ADIPOQ, PCK1, APOC3, HMGCS2, ACSBG2, ACAA1, SCD
